pyrrolidine
Homo sapiens, Comparative Toxicogenomics Database, MeSH C032519

Interactions in context:
- pyrrolidine binds to and results in decreased activity of HRH3 protein (PMID 17169555)
- [pyrrolidine analog binds to Palladium binds to Diclofenac] which results in decreased activity of PON1 protein (PMID 29512227)
- [pyrrolidine analog binds to Palladium binds to Mefenamic Acid] which results in decreased activity of PON1 protein (PMID 29512227)
- [pyrrolidine analog binds to Platinum binds to Diclofenac] which results in decreased activity of PON1 protein (PMID 29512227)
- [pyrrolidine analog binds to Platinum binds to Mefenamic Acid] which results in decreased activity of PON1 protein (PMID 29512227)
